Ligand: setogepram
Type: synthetic organic

Targets:
FFA1 receptor [FFAR1] (agonist; pEC50 3.0; human; PMID 29454750)
GPR84 [GPR84] (antagonist; pIC50 3.4; human; PMID 29454750)